MNXR202860: reaction in the MetaNetX namespace

Reaction: (2E)-eicosenoyl-CoA (MNXM163905) + H2O (WATER) = (3S)-hydroxyeicosanoyl-CoA (MNXM172270)
Mass and charge balanced.

The same reaction in each source database:
- Rhea 78591: (3S)-hydroxyeicosanoyl-CoA = (2E)-eicosenoyl-CoA + H2O
